Benzphetamine
Rattus norvegicus, Comparative Toxicogenomics Database, MeSH D001589

Effects on cell and tissue processes:
- Benzphetamine inhibits the reaction [[Flavin Mononucleotide co-treated with Sodium Chloride co-treated with Edetic Acid co-treated with ammonium ferrous sulfate co-treated with NADP metabolite co-treated with Enzymes and Coenzymes] results in increased lipid oxidation] (PMID 106178)
- Benzphetamine inhibits the reaction [[[Flavin Mononucleotide co-treated with Sodium Chloride co-treated with Edetic Acid co-treated with ammonium ferrous sulfate co-treated with NADP metabolite co-treated with Enzymes and Coenzymes] results in increased lipid oxidation] which results in increased abundance of Malondialdehyde] (PMID 106178)
